Pathway figure: Comparing Bayesian-Based Reconstruction Strategies in Topology-Based Pathway Enrichment Analysis
Paper: Comparing Bayesian-Based Reconstruction Strategies in Topology-Based Pathway Enrichment Analysis. Yajunzi Wang, et al. Biomolecules. 2022 Jul;12(7):906. PMC9313337, F4
Automatic matches of the figure's words to Homo sapiens gene names (unchecked): SOCS2, SOCS3, SOCS4, SOCS5, SOCS1, STAT6, JAK1, JAK3, CISH, JAK2, TYK2, STAT4, STAT3, STAT2

Caption: Simplified schematic diagrams of JAK-STAT-SOCS signaling and Clipper-reconstructed BNs from the original and randomly shuffled gene expression data. (A) Core paths of JAK-STAT signal transduction and SOCS negative feedback inhibition; (B) reconstructed BN (edges in red) from gene expression data of paired tumor and non-tumor HCC patients; (C) reconstructed BN (edges in dark blue) from shuffled gene expressions across samples.
